RHEA:47244: glucosyl-3-phosphoglycerate synthase

Enzyme classification: EC 2.4.1.266, glucosyl-3-phosphoglycerate synthase
Equation: an NDP-alpha-D-glucose + (2R)-3-phosphoglycerate = (2R)-2-O-(alpha-D-glucopyranosyl)-3-phospho-glycerate + a ribonucleoside 5'-diphosphate + H(+)
Left side:
- an NDP-alpha-D-glucose [NDP-α-D-glucose(2−)]: CHEBI:76533; formula C11H19O15P2R, charge -2; SMILES *[C@@H]1O[C@H](COP(=O)([O-])OP(=O)([O-])O[C@H]2O[C@H](CO)[C@@H](O)[C@H](O)[C@H]2O)[C@@H](O)[C@H]1O
- (2R)-3-phosphoglycerate [3-phosphonato-D-glycerate(3−)]: CHEBI:58272; formula C3H4O7P, charge -3; SMILES O=C([O-])[C@H](O)COP(=O)([O-])[O-]
Right side:
- (2R)-2-O-(alpha-D-glucopyranosyl)-3-phospho-glycerate [2-O-(α-D-glucopyranosyl)-3-O-phosphonato-D-glycerate(3−)]: CHEBI:62600; formula C9H14O12P, charge -3; SMILES O=C([O-])[C@@H](COP(=O)([O-])[O-])O[C@H]1O[C@H](CO)[C@@H](O)[C@H](O)[C@H]1O
- a ribonucleoside 5'-diphosphate [nucleoside 5'-diphosphate(3−)]: CHEBI:57930; formula C5H8O10P2R, charge -3; SMILES *[C@@H]1O[C@H](COP(=O)([O-])OP(=O)([O-])[O-])[C@@H](O)[C@H]1O
- H(+) [hydron]: CHEBI:15378; formula H, charge 1; SMILES [H+]
Reaction SMILES (left to right): *[C@@H]1O[C@H](COP(=O)([O-])OP(=O)([O-])O[C@H]2O[C@H](CO)[C@@H](O)[C@H](O)[C@H]2O)[C@@H](O)[C@H]1O.O=C([O-])[C@H](O)COP(=O)([O-])[O-]>>O=C([O-])[C@@H](COP(=O)([O-])[O-])O[C@H]1O[C@H](CO)[C@@H](O)[C@H](O)[C@H]1O.*[C@@H]1O[C@H](COP(=O)([O-])OP(=O)([O-])[O-])[C@@H](O)[C@H]1O.[H+]
Status: approved, chemically balanced.
Cross-references: KEGG R09663; MetaCyc RXN-8851
General form of 3 reaction(s):
- ADP-alpha-D-glucose + (2R)-3-phosphoglycerate = (2R)-2-O-(alpha-D-glucopyranosyl)-3-phospho-glycerate + ADP + H(+) (RHEA:31311)
- GDP-D-glucose + (2R)-3-phosphoglycerate = (2R)-2-O-(alpha-D-glucopyranosyl)-3-phospho-glycerate + GDP + H(+) (RHEA:31315)
- (2R)-3-phosphoglycerate + UDP-alpha-D-glucose = (2R)-2-O-(alpha-D-glucopyranosyl)-3-phospho-glycerate + UDP + H(+) (RHEA:31319)

Enzymes curated in Swiss-Prot (8 proteins, 8 organisms):
- Methanococcoides burtonii (strain DSM 6242 / NBRC 107633 / OCM 468 / ACE-M): gpgS, Glucosyl-3-phosphoglycerate synthase (Q12XX4; experimental; PMID:16428406)
- Mycobacterium bovis (strain ATCC BAA-935 / AF2122/97): gpgS, Glucosyl-3-phosphoglycerate synthase (Q7U0E1; physiological direction left-to-right; experimental; PMID:18221489)
- Mycobacterium tuberculosis (strain ATCC 25618 / H37Rv): gpgS, Glucosyl-3-phosphoglycerate synthase (P9WMW9; physiological direction left-to-right; experimental; PMID:22637481)
- Mycolicibacterium paratuberculosis (strain ATCC BAA-968 / K-10) (Mycobacterium paratuberculosis): MAP_2569c, Glucosyl-3-phosphoglycerate synthase (Q73WU1; physiological direction left-to-right; experimental; PMID:18667419)
- Mycolicibacterium smegmatis (strain ATCC 700084 / mc(2)155) (Mycobacterium smegmatis): gpgS, Glucosyl-3-phosphoglycerate synthase (A0R2E6; physiological direction left-to-right; experimental; PMID:18221489)
- Persephonella marina (strain DSM 14350 / EX-H1): gpgS, Glucosyl-3-phosphoglycerate synthase (C0QRQ2; experimental; PMID:17189358)
- Petrotoga mobilis (strain DSM 10674 / SJ95): gpgS, Glucosyl-3-phosphoglycerate synthase (A9BHI9; physiological direction left-to-right; experimental; PMID:20061481)
- Mycobacterium tuberculosis (strain CDC 1551 / Oshkosh): gpgS, Glucosyl-3-phosphoglycerate synthase (P9WMW8; physiological direction left-to-right; by similarity)

Literature: PMID:6428406, PMID:18667419, PMID:16428406, PMID:17189358, PMID:18221489, PMID:20061481
